Pathway: L-tryptophan biosynthesis
Organism: Penicillium chrysogenum (Penicillium notatum)

Class: Amino-acid biosynthesis

Sub-pathway: L-tryptophan from chorismate
Step 1 of 5: Multifunctional tryptophan biosynthesis protein, gene trpC, UniProt P24773, EC 4.1.3.27, 4.1.1.48, 5.3.1.24
  N-(5-phospho-beta-D-ribosyl)anthranilate = 1-(2-carboxyphenylamino)-1-deoxy-D-ribulose 5-phosphate [RHEA:21540]
  1-(2-carboxyphenylamino)-1-deoxy-D-ribulose 5-phosphate + H(+) = (1S,2R)-1-C-(indol-3-yl)glycerol 3-phosphate + CO2 + H2O [RHEA:23476]
  chorismate + L-glutamine = anthranilate + pyruvate + L-glutamate + H(+) [RHEA:21732]
  Function: Trifunctional enzyme bearing the Gln amidotransferase (GATase) domain of anthranilate synthase, indole-glycerolphosphate synthase, and phosphoribosylanthranilate isomerase activities.
Step 3 of 5: Multifunctional tryptophan biosynthesis protein, gene trpC, UniProt P24773, EC 4.1.3.27, 4.1.1.48, 5.3.1.24
  N-(5-phospho-beta-D-ribosyl)anthranilate = 1-(2-carboxyphenylamino)-1-deoxy-D-ribulose 5-phosphate [RHEA:21540]
  1-(2-carboxyphenylamino)-1-deoxy-D-ribulose 5-phosphate + H(+) = (1S,2R)-1-C-(indol-3-yl)glycerol 3-phosphate + CO2 + H2O [RHEA:23476]
  chorismate + L-glutamine = anthranilate + pyruvate + L-glutamate + H(+) [RHEA:21732]
Step 4 of 5: Multifunctional tryptophan biosynthesis protein, gene trpC, UniProt P24773, EC 4.1.3.27, 4.1.1.48, 5.3.1.24
  N-(5-phospho-beta-D-ribosyl)anthranilate = 1-(2-carboxyphenylamino)-1-deoxy-D-ribulose 5-phosphate [RHEA:21540]
  1-(2-carboxyphenylamino)-1-deoxy-D-ribulose 5-phosphate + H(+) = (1S,2R)-1-C-(indol-3-yl)glycerol 3-phosphate + CO2 + H2O [RHEA:23476]
  chorismate + L-glutamine = anthranilate + pyruvate + L-glutamate + H(+) [RHEA:21732]
  Function: Trifunctional enzyme bearing the Gln amidotransferase (GATase) domain of anthranilate synthase, indole-glycerolphosphate synthase, and phosphoribosylanthranilate isomerase activities.
